N-(2-methyl-4,5-bis(methylsulfonyl)benzoyl)guanidine
Rattus norvegicus, Comparative Toxicogenomics Database, MeSH C481648

Interactions in context:
- N-(2-methyl-4,5-bis(methylsulfonyl)benzoyl)guanidine inhibits the reaction [Phenylephrine results in increased expression of ACTA1 mRNA] (PMID 16513848)
- N-(2-methyl-4,5-bis(methylsulfonyl)benzoyl)guanidine inhibits the reaction [Digoxin results in decreased expression of ATP1A2 mRNA] (PMID 19687166)
- N-(2-methyl-4,5-bis(methylsulfonyl)benzoyl)guanidine inhibits the reaction [Ouabain results in decreased expression of ATP1A2 mRNA] (PMID 19687166)
- N-(2-methyl-4,5-bis(methylsulfonyl)benzoyl)guanidine inhibits the reaction [Digoxin results in decreased expression of ATP1A3 mRNA] (PMID 19687166)
- N-(2-methyl-4,5-bis(methylsulfonyl)benzoyl)guanidine inhibits the reaction [Ouabain results in decreased expression of ATP1A3 mRNA] (PMID 19687166)
- N-(2-methyl-4,5-bis(methylsulfonyl)benzoyl)guanidine inhibits the reaction [Phenylephrine results in increased expression of DNM1L protein] (PMID 20886221)
- N-(2-methyl-4,5-bis(methylsulfonyl)benzoyl)guanidine inhibits the reaction [Phenylephrine results in increased expression of FIS1 protein] (PMID 20886221)
- N-(2-methyl-4,5-bis(methylsulfonyl)benzoyl)guanidine inhibits the reaction [Digoxin results in increased phosphorylation of MAPK1 protein] (PMID 19687166)
- N-(2-methyl-4,5-bis(methylsulfonyl)benzoyl)guanidine inhibits the reaction [Ouabain results in increased phosphorylation of MAPK1 protein] (PMID 19687166)
- N-(2-methyl-4,5-bis(methylsulfonyl)benzoyl)guanidine inhibits the reaction [Phenylephrine results in increased phosphorylation of and results in increased activity of MAPK1 protein] (PMID 16513848)
- N-(2-methyl-4,5-bis(methylsulfonyl)benzoyl)guanidine inhibits the reaction [Digoxin results in increased phosphorylation of MAPK3 protein] (PMID 19687166)
- N-(2-methyl-4,5-bis(methylsulfonyl)benzoyl)guanidine inhibits the reaction [Ouabain results in increased phosphorylation of MAPK3 protein] (PMID 19687166)
- N-(2-methyl-4,5-bis(methylsulfonyl)benzoyl)guanidine inhibits the reaction [Phenylephrine results in increased phosphorylation of and results in increased activity of MAPK3 protein] (PMID 16513848)
- N-(2-methyl-4,5-bis(methylsulfonyl)benzoyl)guanidine inhibits the reaction [Phenylephrine results in decreased expression of MFN2 protein] (PMID 20886221)
- N-(2-methyl-4,5-bis(methylsulfonyl)benzoyl)guanidine inhibits the reaction [Digoxin results in increased expression of NPPA mRNA] (PMID 19687166)
- N-(2-methyl-4,5-bis(methylsulfonyl)benzoyl)guanidine inhibits the reaction [Ouabain results in increased expression of NPPA mRNA] (PMID 19687166)
- N-(2-methyl-4,5-bis(methylsulfonyl)benzoyl)guanidine inhibits the reaction [Phenylephrine results in increased expression of NPPA mRNA] (PMID 16513848, 20886221)
- N-(2-methyl-4,5-bis(methylsulfonyl)benzoyl)guanidine inhibits the reaction [Digoxin results in increased expression of SLC9A1 mRNA] (PMID 19687166)
- N-(2-methyl-4,5-bis(methylsulfonyl)benzoyl)guanidine inhibits the reaction [Ouabain results in increased expression of SLC9A1 mRNA] (PMID 19687166)

Effects on cell and tissue processes:
- N-(2-methyl-4,5-bis(methylsulfonyl)benzoyl)guanidine inhibits the reaction [Phenylephrine results in increased positive regulation of cell growth], in Heart Ventricles, Myocytes, Cardiac, Cells, Cultured (PMID 20886221)
